Reaction: S-adenosyl-L-homocysteine (MNXM1102167) + H(+) (MNXM1) + geneticin (MNXM738020) = S-adenosyl-L-methionine (MNXM1363767) + gentamicin X2 (MNXM54877)
Mass and charge balanced.

The same reaction in each source database:
- ModelSEED: S-Adenosyl-L-methionine + Gentamicin X2 = S-Adenosyl-homocysteine + H+ + G418

Names: gentamycin X2 methyltransferase; RXN-13235.c
EC numbers: 2.1.1.-
Source identifiers: ModelSEED rxn23489
MetaNetX MNXR196716
